# 2beta,21-Dihydroxypregn-4-ene-3,20-dione
KEGG compound C15015

Properties:
* Formula: C21H30O4
* Exact mass: 346.2144
* Mol weight: 346.46

Cross-references:
* PubChem: 17396012
* ChEBI: 79538
* NIKKAJI: J2.791.544B
